4-hydroxy-3-methoxy-5-polyprenylbenzoate decarboxylase
Rhea reaction RHEA:81275

Enzyme classification: EC 4.1.1.130, 4-hydroxy-3-methoxy-5-polyprenylbenzoate decarboxylase
Equation: 4-hydroxy-3-methoxy-5-(all-trans-decaprenyl)benzoate + H(+) = 2-methoxy-6-(all-trans-decaprenyl)phenol + CO2
Left side:
- 4-hydroxy-3-methoxy-5-(all-trans-decaprenyl)benzoate [3-decaprenyl-4-hydroxy-5-methoxybenzoate]: CHEBI:62796; formula C58H87O4, charge -1; SMILES COc1cc(C(=O)[O-])cc(C/C=C(\C)CC/C=C(\C)CC/C=C(\C)CC/C=C(\C)CC/C=C(\C)CC/C=C(\C)CC/C=C(\C)CC/C=C(\C)CC/C=C(\C)CCC=C(C)C)c1O
- H(+) [hydron]: CHEBI:15378; formula H, charge 1; SMILES [H+]
Right side:
- 2-methoxy-6-(all-trans-decaprenyl)phenol [2-decaprenyl-6-methoxyphenol]: CHEBI:50774; formula C57H88O2, charge 0; SMILES COc1cccc(C/C=C(\C)CC/C=C(\C)CC/C=C(\C)CC/C=C(\C)CC/C=C(\C)CC/C=C(\C)CC/C=C(\C)CC/C=C(\C)CC/C=C(\C)CCC=C(C)C)c1O
- CO2 [carbon dioxide]: CHEBI:16526; formula CO2, charge 0; SMILES O=C=O
Reaction SMILES (left to right): COC1=C(O)C(C/C=C(\C)CC/C=C(\C)CC/C=C(\C)CC/C=C(\C)CC/C=C(\C)CC/C=C(\C)CC/C=C(\C)CC/C=C(\C)CC/C=C(\C)CCC=C(C)C)=CC(C(=O)[O-])=C1.[H+]>>COC1=CC=CC(C/C=C(\C)CC/C=C(\C)CC/C=C(\C)CC/C=C(\C)CC/C=C(\C)CC/C=C(\C)CC/C=C(\C)CC/C=C(\C)CC/C=C(\C)CCC=C(C)C)=C1O.O=C=O
Status: approved, chemically balanced.
Gene Ontology function: GO:0120539 4-hydroxy-3-methoxy-5-polyprenylbenzoate decarboxylase activity
Cross-references: Reactome R-HSA-2162195.5; MetaCyc RXN-9285
Specific form of: a 4-hydroxy-3-methoxy-5-(all-trans-polyprenyl)benzoate + H(+) = a 2-methoxy-6-(all-trans-polyprenyl)phenol + CO2 (RHEA:81179)

Enzymes curated in Swiss-Prot (6 proteins, 6 organisms):
- Homo sapiens (Human): COQ4, Ubiquinone biosynthesis protein COQ4 homolog, mitochondrial (Q9Y3A0; experimental; PMID:38295803, PMID:38425362)
- Bos taurus (Bovine): COQ4, Ubiquinone biosynthesis protein COQ4 homolog, mitochondrial (Q05B52; by sequence model)
- Mus musculus (Mouse): Coq4, Ubiquinone biosynthesis protein COQ4 homolog, mitochondrial (Q8BGB8; by sequence model)
- Rattus norvegicus (Rat): Coq4, Ubiquinone biosynthesis protein COQ4 homolog, mitochondrial (Q4FZU1; by sequence model)
- Schizosaccharomyces japonicus (strain yFS275 / FY16936) (Fission yeast): coq4, Ubiquinone biosynthesis protein coq4, mitochondrial (B6JWE5; by sequence model)
- Schizosaccharomyces pombe (strain 972 / ATCC 24843) (Fission yeast): coq4, Ubiquinone biosynthesis protein coq4, mitochondrial (O94453; by sequence model)

Literature: PMID:38425362
